Organism: Homo sapiens

Complexes listed under this subunit:
- MITD1 x4, [this subunit] x2 [PDB; PDB:4a5x, PDB:2ymb]

Subunit: CHMP1A